# CSPP1
Organism: Homo sapiens
Identifier: Q1MSJ5
Protein name: Centrosome and spindle pole-associated protein 1

Regulation collected from pathway and interaction resources:
1. FOXP3 (Forkhead box protein P3) regulates transcription of CSPP1 [HTRIdb; PMID 20554955]
2. hsa-miR-193a-5p targets the mRNA of CSPP1 [miRTarBase; PMID 32612946]

Intercellular roles and location: intracellular